Reaction: L-Glutamate + 4-Methylthio-2-oxobutanoate <-> L-Methionine + 2-Oxoglutarate (SABIO-RK)

Arabidopsis thaliana: methionine transaminase (EC 2.6.1.88), BCAT4 (Q9LE06). Source: Branched-chain aminotransferase4 is part of the chain elongation pathway in the biosynthesis of methionine-derived glucosinolates in Arabidopsis (PMID 17056707).
  - 2-Oxoglutarate + L-Methionine => L-Glutamate + 4-Methylthio-2-oxobutanoate; tissue phloem; cofactor Pyridoxal phosphate; rate law Michaelis-Menten; recombinant; pH 8.3, 33 °C; concentration(L-Methionine) 0 to 0.01 M, concentration(Pyridoxal phosphate) 0.0001 M, Km(L-Methionine) 0.0009263 ± 7.944e-05 M, concentration(2-Oxoglutarate) 0.12 M, Vmax 1.468e-06 ± 3.05e-08 mol s^-1 g^-1
  - 4-Methylthio-2-oxobutanoate + L-Glutamate => L-Methionine + 2-Oxoglutarate; tissue phloem; cofactor Pyridoxal phosphate; rate law Michaelis-Menten; recombinant; pH 8.3, 33 °C; concentration(4-Methylthio-2-oxobutanoate) 0 to 0.0006 M, Vmax 4.467e-05 ± 1.484e-06 mol s^-1 g^-1, concentration(L-Glutamate) 0.3 M, concentration(Pyridoxal phosphate) 0.0001 M, Km(4-Methylthio-2-oxobutanoate) 4.52e-05 ± 5.73e-06 M
Arabidopsis thaliana: methionine transaminase (EC 2.6.1.88), BCAT3 (Q9M401). Source: Arabidopsis branched-chain aminotransferase 3 functions in both amino acid and glucosinolate biosynthesis (PMID 18162591).
  - L-Glutamate + 4-Methylthio-2-oxobutanoate => L-Methionine + 2-Oxoglutarate; cofactor Pyridoxal phosphate; rate law Michaelis-Menten; recombinant; pH 8.3, 33 °C; Km(4-Methylthio-2-oxobutanoate) 0.001924 ± 0.0002725 M, Vmax 0.0003501 ± 1.552e-05 mol s^-1 g^-1, concentration(4-Methylthio-2-oxobutanoate) 0 to 0.02 M, concentration(L-Glutamate) 0.3 M, concentration(Pyridoxal phosphate) 0.0001 M
Klebsiella pneumoniae: tyrosine transaminase (EC 2.6.1.5), tyrB (O85746). Source: Tyrosine aminotransferase catalyzes the final step of methionine recycling in Klebsiella pneumoniae (PMID 10074065).
  - L-Glutamate + 4-Methylthio-2-oxobutanoate => L-Methionine + 2-Oxoglutarate; cofactor Pyridoxal phosphate; rate law Michaelis-Menten; recombinant; 37 °C; concentration(Pyridoxal phosphate) 5e-05 M, Vmax 0.0001275 ± 4.833e-06 mol s^-1 g^-1, Km(L-Glutamate) 0.01193 ± 0.00075 M, concentration(L-Glutamate) 1e-05 to 0.01 M, concentration(4-Methylthio-2-oxobutanoate) 0.01 M